bis(4-oxyphenyl)sulfide
Rattus norvegicus, Comparative Toxicogenomics Database, MeSH C069693

Bis(4-oxyphenyl)sulfide binds to protein:
- Ar (PMID 31836225)

Bis(4-oxyphenyl)sulfide results in decreased activity of protein:
- Hsd11b2 (PMID 36871355)
